Regulon: PhnR1 regulon
Organism: Serratia proteamaculans 568
Source: RegPrecise 3
Regulator type: Transcription factor
Size: 6 genes in 2 operons
Method: comparative genomics reconstruction; positions are relative to the first gene's start codon
Biological process: 2-aminoethylphosphonate utilization
Effector: 2-aminoethylphosphonate
Regulator family: GntR/Others
Regulator locus tag: Spro_4489
Regulog: PhnR1 - Enterobacteriales

Regulated operons:
- phnR1. Site: TGGCTGGACTAGTCCAGCAA at -162 (score 6.1). Genes: phnR1 (Spro_4489): 2-aminoethylphosphonate uptake and metabolism regulator, GntR family.
- phnS-Spro_4487-phnU-phnV-phnT. Site: TTGCTGGACTAGTCCAGCCA at -49 (score 6.1). Genes: phnS (Spro_4488): 2-aminoethylphosphonate ABC transporter, periplasmic binding component (TC 3.A.1.9.1); Spro_4487: type I phosphodiesterase; phnU (Spro_4486): A2-aminoethylphosphonate ABC transporter, permease protein I (TC 3.A.1.9.1); phnV (Spro_4485): 2-aminoethylphosphonate ABC transporter, permease protein II (TC 3.A.1.9.1); phnT (Spro_4484): 2-aminoethylphosphonate ABC transporter, ATP-binding protein (TC 3.A.1.9.1).
